MNXR174030: retinyl ester synthase

Reaction: Lecithin + an all-trans retinol-[cellular-retinol-binding-protein] = 2-Acylglycero-Phosphocholines + All-trans-Retinyl-Esters + a cellular-retinol-binding protein
Not balanced or not checked.
Compounds:
- Lecithin (MNXM1107699; seedM:cpd11624), C10H18NO8P*2, charge 0, SMILES [*]C(=O)OCC(COP(=O)([O-])OCC[N+](C)(C)C)OC([*])=O
- an all-trans retinol-[cellular-retinol-binding-protein] (MNXM7208; metacycM:CRPB-all-trans-Retinol), C20H30O*, charge 0, SMILES [*]~OC/C=C(C)/C=C/C=C(C)/C=C/C1=C(C)CCCC1(C)C
- 2-Acylglycero-Phosphocholines (MNXM478419; seedM:cpd21856), C9H19NO7P*, charge 0, SMILES [*]C(=O)O[C@H](CO)COP(=O)([O-])OCC[N+](C)(C)C
- All-trans-Retinyl-Esters (MNXM491203; seedM:cpd22351), C21H29O2*, charge 0, SMILES [*]C(=O)OC/C=C(C)/C=C/C=C(C)/C=C/C1=C(C)CCCC1(C)C
- a cellular-retinol-binding protein (MNXM7159; metacycM:Cellular-Retinol-Binding-Proteins)
EC numbers: 2.3.1.135 (phosphatidylcholine--retinol O-acyltransferase)

The same reaction in each source database:
- ModelSEED rxn17456 (retinyl ester synthase; 2.3.1.135-RXN.c; LRAT; lecithin retinol acyl transferase; lecithin-retinol acyltransferase; lecithin:retinol acyltransferase; phosphatidylcholine-retinol O-acyltransferase; phosphatidylcholine:retinol-(cellular-retinol-binding-protein) O-acyltransferase; phosphatidylcholine:retinol-[cellular-retinol-binding-protein] O-acyltransferase): Lecithin + CRPB-all-trans-Retinol = 2-Acylglycero-Phosphocholines + All-trans-Retinyl-Esters + Cellular-Retinol-Binding-Proteins
